Exercise-Induced ROS on the Pathophysiological Functions of Skeletal Muscle
Effects of Exercise-Induced ROS on the Pathophysiological Functions of Skeletal Muscle. Fan Wang, et al. Oxid Med Cell Longev. 2021;2021:3846122. PMC8500766, F2

Effects of exercise-induced ROS on the signaling pathway in the skeletal muscle. Exercise-induced ROS can activate MAPK and Akt signaling pathways. Nrf2 dissociates from its cytoplasmic inhibitor Keap1 then translocates to the nucleus and combines with ARE to contribute to some downstream antioxidant gene transactivation, such as the oxidases, COX, SOD, GPX, and GSH.

Text mining of the figure suggests these Homo sapiens genes: CYBB, AKT1, PTK2B, AKT2, AKT3, KEAP1, GABPA, NFE2L2, COX8A, CPOX, COX5A, COX5B, COX6C, COX7C, COX4I1, COX4I2, COX6A1, COX6A2, COX6B1, COX6B2, COX7A1, COX7A2, COX7B, COX7B2, COX8C, SOD1, SOD2, SOD3, GPX1, GPX2, GPX3, GPX4, GPX5, GPX6, GPX7, GPX8, MAPK1, MAPK3, MAPK11, MAPK12, MAPK13, MAPK14, MAPK8, MAPK9, MAPK10, NFKB1
